Pathway figure: Simplified shikimate pathway and its integration into wider central metabolism, including modifications for pABA production
Paper: Metabolic engineering of Bacillus subtilis for production of para‐aminobenzoic acid – unexpected importance of carbon source is an advantage for space application. Nils J. H. Averesch, et al. Microb Biotechnol. 2019 Jul;12(4):703-714. PMC6559200, F2

Caption: Simplified shikimate pathway and its integration into wider central metabolism, including modifications for pABA production. Knockout targets are highlighted in red, heterological genes that were overexpressed in green. The significant intermediates are glucose 6‐phosphate (G6P), erythrose 4‐phosphate (E4P), phosphoenolpyruvate (PEP), pyruvate (PYR), 3‐deoxy‐d‐arabino‐heptulosonate‐7‐phosphate (DAHP), shikimate, shikimate‐3‐phosphate (S3P), chorismate, phenylalanine (PHE), tyrosine (TYR), tryptophan (TRP) and para‐aminobenzoic acid (pABA). Important genes and the respective enzymes involved are aroA: 3‐deoxy‐d‐arabino‐heptulosonate‐7‐phosphate (DAHP) synthase/chorismate mutase, aroH: chorismate mutase, trpC: indole‐3‐glycerol phosphate synthase, pabAB: aminodeoxychorismate synthase, pabC: aminodeoxychorismate lyase.
